MNXR97868: Enoyl-[acyl-carrier-protein] reductase (NADPH) (n-C8:0)

Reaction: NADP(+) (MNXM5) + Octanoyl-ACP (n-C8:0ACP) (MNXM90185) = Trans-Oct-2-enoyl-[acyl-carrier protein] (MNXM728588) + NADPH (MNXM738702)
Not balanced or not checked.
Compounds:
- NADP(+) (MNXM5; chebi:58349), C21H25N7O17P3, charge -3, SMILES NC(=O)C1=CC=C[N+]([C@@H]2O[C@H](COP(=O)([O-])OP(=O)([O-])OC[C@H]3O[C@@H](N4C=NC5=C4N=CN=C5N)[C@H](OP(=O)([O-])[O-])[C@@H]3O)[C@@H](O)[C@H]2O)=C1
- Octanoyl-ACP (n-C8:0ACP) (MNXM90185; biggM:ocACP), C19H35N2O8PS*, charge -1, SMILES [*]OP(=O)([O-])OCC(C)(C)C(O)C(=O)NCCC(=O)NCCSC(=O)CCCCCCC
- Trans-Oct-2-enoyl-[acyl-carrier protein] (MNXM728588; biggM:toct2eACP), C19H33N2O8PS*, charge -1, SMILES [*]OP(=O)([O-])OCC(C)(C)C(O)C(=O)NCCC(=O)NCCSC(=O)C=CCCCCC
- NADPH (MNXM738702; chebi:57783), C21H26N7O17P3, charge -4, SMILES NC(=O)C1=CN([C@@H]2O[C@H](COP(=O)([O-])OP(=O)([O-])OC[C@H]3O[C@@H](N4C=NC5=C4N=CN=C5N)[C@H](OP(=O)([O-])[O-])[C@@H]3O)[C@@H](O)[C@H]2O)C=CC1
EC numbers: 2.3.1.86 (fatty-acyl-CoA synthase system)

The same reaction in each source database:
- BiGG EAR80y (Enoyl-[acyl-carrier-protein] reductase (NADPH) (n-C8:0)): Nicotinamide adenine dinucleotide phosphate + Octanoyl-ACP (n-C8:0ACP) = H+ + Nicotinamide adenine dinucleotide phosphate - reduced + Trans-Oct-2-enoyl-[acyl-carrier protein]
- BiGG EAR80y_1 (Enoyl-[acyl-carrier-protein] reductase (NADPH) (n-C8:0)): Nicotinamide adenine dinucleotide phosphate + Octanoyl-ACP (n-C8:0ACP) = H+ + Nicotinamide adenine dinucleotide phosphate - reduced + Trans-Oct-2-enoyl-[acyl-carrier protein]
